11,17-dihydroxy-6-methyl-17-(1-propynyl)androsta-1,4,6-triene-3-one
Rattus norvegicus, Comparative Toxicogenomics Database, MeSH C049154

Interactions in context:
- NR3C1 protein binds to 11,17-dihydroxy-6-methyl-17-(1-propynyl)androsta-1,4,6-triene-3-one (PMID 1597467)
